allantoin degradation to ureidoglycolate I (urea producing) (MetaCyc pathway)

2 reactions in ModelSEED biochemistry, ordered through shared intermediates.

1. H2O + (S)(+)-Allantoin <=> H+ + Allantoate
  (S)(+)-Allantoin amidohydrolase, rxn15334; EC 3.5.2.5
2. H2O + Allantoate <=> Urea + Ureidoglycolate
  Allantoate amidinohydrolase, rxn01746; EC 3.5.3.4; dG'0 0.9 +/- 0.0 kcal/mol (openTECR)

Classes: Allantoin Degradation; Urate Degradation; Amine and Polyamine Degradation; Aromatic Compound Degradation; Degradation/Utilization/Assimilation

Contained in: allantoin degradation to glyoxylate I; superpathway of allantoin degradation in yeast; superpathway of allantoin degradation in plants; superpathway of purines degradation in plants